Malonyl-CoA biosynthesis in Campylobacter hominis (strain ATCC BAA-381 / DSM 21671 / CCUG 45161 / LMG 19568 / NCTC 13146 / CH001A)

Class: Lipid metabolism

Sub-pathway: malonyl-CoA from acetyl-CoA
Step 1 of 1: Acetyl-coenzyme A carboxylase carboxyl transferase subunit alpha, gene accA (CHAB381_0228), UniProt A7HZZ3, EC 2.1.3.15
  N(6)-carboxybiotinyl-L-lysyl-[protein] + acetyl-CoA = N(6)-biotinyl-L-lysyl-[protein] + malonyl-CoA [RHEA:54728]
  Location: Cytoplasm
  Evidence for the pathway: by sequence model
